# PF-06873600
Type: synthetic organic

Targets:
1. cyclin dependent kinase 2 [CDK2] (inhibitor, inhibition; pKi 9.9; human)
2. cyclin dependent kinase 4 [CDK4] (inhibitor, inhibition; pKi 8.9; human)
3. cyclin dependent kinase 6 [CDK6] (inhibitor, inhibition; pKi 10.1; human)